# NADH dehydrogenase (ubiquinone) flavoprotein 2
KEGG ortholog K03943
Symbol: NDUFV2
EC: 7.1.1.2

## Reactions catalysed
  Ubiquinone + NADH + H+ + 4 H+ <=> Ubiquinol + NAD+ + 4 H+ (R11945)

## Pathways
  Oxidative phosphorylation (map00190)
  Metabolic pathways (map01100)
  Thermogenesis (map04714)
  Retrograde endocannabinoid signaling (map04723)
  Non-alcoholic fatty liver disease (map04932)
  Alzheimer disease (map05010)
  Parkinson disease (map05012)
  Amyotrophic lateral sclerosis (map05014)
  Huntington disease (map05016)
  Prion disease (map05020)
  Pathways of neurodegeneration - multiple diseases (map05022)
  Chemical carcinogenesis - reactive oxygen species (map05208)
  Diabetic cardiomyopathy (map05415)

## Modules
  NADH dehydrogenase (ubiquinone) Fe-S protein/flavoprotein complex, mitochondria (M00143)

## Diseases
  Mitochondrial complex I deficiency (H00473)

## Functional classification
  Enzymes > 7. Translocases > 7.1  Catalysing the translocation of protons > 7.1.1  Linked to oxidoreductase reactions > 7.1.1.2  NADH:ubiquinone reductase (H+-translocating)

## Genes in model organisms
  Homo sapiens (human): NDUFV2
  Mus musculus (house mouse): Ndufv2
  Drosophila melanogaster (fruit fly): ND-24, ND-24L
  Caenorhabditis elegans (nematode): nduv-2
  Arabidopsis thaliana (thale cress): AT4G02580
  Rattus norvegicus (rat): Ndufv2
  Danio rerio (zebrafish): ndufv2
  Schizosaccharomyces pombe (fission yeast): SPOM_SPAC11E3.12
  Oryza sativa japonica (Japanese rice): 4339271

## Cross-references
  GO: 0008137
  TC: 3.D.1.6

## References
  Pilkington SJ and Walker JE. Mitochondrial NADH-ubiquinone reductase: complementary DNA sequences of import precursors of the bovine and human 24-kDa subunit. Biochemistry 28:3257-64 (1989) PMID:2500970
